protein kinase N2
Class: enzyme
Family: Protein kinase N (PKN) family
Genes: human PKN2; mouse Pkn2; rat Pkn2

Ligands:
compound 32 [PMID: 20471253] (inhibitor, inhibition; pIC50 7.8; human; PMID 20471253)
ninvosudil (inhibitor, inhibition; pIC50 7.2; human; PMID 20462760)